prochloraz
Xenopus laevis, Comparative Toxicogenomics Database, MeSH C045362

Interactions in context:
- prochloraz inhibits the reaction [[6-fluorotestosterone co-treated with Norgestrel] binds to and results in increased activity of AR.L protein] (PMID 33049310)
